MNXR157572: Galactolipid galactosyltransferase(20:5(5Z,8Z,11Z,14Z,17Z)/16:2(9Z,12Z))

Reaction: 1,2-Diacyl-sn-glycerol(16:1(9Z)/16:2(9Z,12Z)) (MNXM1091521) + Digalactosyl-diacylglycerol(20:5(5Z,8Z,11Z,14Z,17Z)/16:2(9Z,12Z)) (MNXM1092846) = 1,2-Diacyl-3-O-galactosyl-sn-glycerol(16:1(9Z)/16:2(9Z,12Z)) (MNXM1093367) + 1,2-Diacyl-3-O-galactosyl-sn-glycerol(20:5(5Z,8Z,11Z,14Z,17Z)/16:2(9Z,12Z)) (MNXM1093379)
Not balanced or not checked.

The same reaction in each source database:
- BiGG GGGT_EPA_HDDE_10_h (Galactolipid galactosyltransferase(20:5(5Z,8Z,11Z,14Z,17Z)/16:2(9Z,12Z))): Digalactosyl-diacylglycerol(20:5(5Z,8Z,11Z,14Z,17Z)/16:2(9Z,12Z)) + 1,2-Diacyl-sn-glycerol(16:1(9Z)/16:2(9Z,12Z)) = 1,2-Diacyl-3-O-galactosyl-sn-glycerol(16:1(9Z)/16:2(9Z,12Z)) + 1,2-Diacyl-3-O-galactosyl-sn-glycerol(20:5(5Z,8Z,11Z,14Z,17Z)/16:2(9Z,12Z))
